# hsa-miR-767-5p

Organism: Homo sapiens
Source: miRTarBase
Content: experimentally tested microRNA to target interactions; genes are those of the organism named

Repressed targets with strong evidence (12):
- PMP22 (peripheral myelin protein 22): Luciferase reporter assay, Western blotting, Immunohistochemistry (IHC), qRT-PCR; PMID 32333091
- LOX (lysyl oxidase): Luciferase reporter assay; PMID 22745231
- COL3A1 (collagen type III alpha 1 chain): Luciferase reporter assay; PMID 22745231
- SPARC (secreted protein acidic and cysteine rich): Luciferase reporter assay; PMID 22745231
- COL4A1 (collagen type IV alpha 1 chain): Luciferase reporter assay; PMID 22745231
- COL5A2 (collagen type V alpha 2 chain): Luciferase reporter assay; PMID 22745231
- PDGFRB (platelet derived growth factor receptor beta): Luciferase reporter assay; PMID 22745231
- SERPINH1 (serpin family H member 1): Luciferase reporter assay; PMID 22745231
- FBN1 (fibrillin 1): Luciferase reporter assay; PMID 22745231
- COL10A1 (collagen type X alpha 1 chain): Luciferase reporter assay; PMID 22745231
- MMP2 (matrix metallopeptidase 2): Luciferase reporter assay; PMID 22745231
- COL4A2 (collagen type IV alpha 2 chain): Luciferase reporter assay; PMID 22745231

Weak evidence from HITS-CLIP, PMID 19536157 (4):
LRPAP1, MUC21, OSMR, MRPS16

Weak evidence from HITS-CLIP, PMID 21572407 (3):
- MRPS10 (mitochondrial ribosomal protein S10)
- OTUD4 (OTU deubiquitinase 4)
- PGM3 (phosphoglucomutase 3)

Weak evidence from HITS-CLIP, PMID 23313552 (11):
ZFP91 LCOR CERK FNIP1 SGPL1 ASXL2 LINC00632 INSIG1 MCF2L2 GAPVD1 PANK1

Weak evidence from HITS-CLIP, PMID 23824327 (39):
- ALG14 (ALG14 UDP-N-acetylglucosaminyltransferase subunit)
- ANKRD42 (ankyrin repeat domain 42)
- ANKRD62 (ankyrin repeat domain 62)
- AQR (aquarius intron-binding spliceosomal factor)
- BBS5 (Bardet-Biedl syndrome 5)
- CCS (copper chaperone for superoxide dismutase)
- COX7A2L (cytochrome c oxidase subunit 7A2 like)
- CXCL10 (C-X-C motif chemokine ligand 10)
- EMP2 (epithelial membrane protein 2)
- FKBP9 (FKBP prolyl isomerase 9)
- FMC1-LUC7L2 (FMC1-LUC7L2 readthrough)
- GDPGP1 (GDP-D-glucose phosphorylase 1)
- GNAQ (G protein subunit alpha q)
- GOSR1 (golgi SNAP receptor complex member 1)
- LPL (lipoprotein lipase)
- LRRC58 (leucine rich repeat containing 58)
- LUC7L2 (LUC7 like 2, pre-mRNA splicing factor)
- MAP3K9 (mitogen-activated protein kinase kinase kinase 9)
- METTL2B (methyltransferase 2B, tRNA N3-cytidine)
- NDUFA10 (NADH:ubiquinone oxidoreductase subunit A10)
- NIP7 (nucleolar pre-rRNA processing protein NIP7)
- ORAI2 (ORAI calcium release-activated calcium modulator 2)
- OTUD7B (OTU deubiquitinase 7B)
- PIGS (phosphatidylinositol glycan anchor biosynthesis class S)
- PSMB5 (proteasome 20S subunit beta 5)
- QPRT (quinolinate phosphoribosyltransferase)
- RFC2 (replication factor C subunit 2)
- S1PR3 (sphingosine-1-phosphate receptor 3)
- SGO1 (shugoshin 1)
- SH2B3 (SH2B adaptor protein 3)
- SLC60A2 (solute carrier family 60 member 2)
- SLITRK3 (SLIT and NTRK like family member 3)
- SNRNP48 (small nuclear ribonucleoprotein U11/U12 subunit 48)
- TERF2 (telomeric repeat binding factor 2)
- TLCD2 (TLC domain containing 2)
- TSHZ2 (teashirt zinc finger homeobox 2)
- YIPF4 (Yip1 domain family member 4)
- ZKSCAN2 (zinc finger with KRAB and SCAN domains 2)
- ZNF134 (zinc finger protein 134)

Weak evidence from HITS-CLIP, PMID 24906430 (2):
- GTPBP1 (GTP binding protein 1)
- TMOD3 (tropomodulin 3)

Weak evidence from HITS-CLIP, PMID 27418678 (3):
- KLHL11 (kelch like family member 11)
- ZNF417 (zinc finger protein 417)
- TRMT2B (tRNA methyltransferase 2B)

Weak evidence from HITS-CLIP, PMID 28735896 (3):
SEC14L6, KIAA1671, ZBTB34

Weak evidence from PAR-CLIP, HITS-CLIP, PMID 21572407 (2):
- SPRY1 (sprouty RTK signaling antagonist 1)
- STRN3 (striatin 3)

Weak evidence from PAR-CLIP, PMID 20371350 (7):
- BTF3L4 (basic transcription factor 3 like 4)
- C11orf24 (chromosome 11 open reading frame 24)
- MTRNR2L1 (MT-RNR2 like 1 (pseudogene))
- NPTXR (neuronal pentraxin receptor)
- OIP5 (Opa interacting protein 5)
- SFT2D3 (SFT2 domain containing 3)
- ZNF277 (zinc finger protein 277)

Weak evidence from PAR-CLIP, PMID 21572407 (21):
- AGBL5 (AGBL carboxypeptidase 5)
- ARK2N (arkadia (RNF111) N-terminal like PKA signaling regulator 2N)
- CDC23 (cell division cycle 23)
- CDC27 (cell division cycle 27)
- FUT9 (fucosyltransferase 9)
- ISG20L2 (interferon stimulated exonuclease gene 20 like 2)
- KIAA1958 (KIAA1958)
- NWD1 (NACHT and WD repeat domain containing 1)
- PEG10 (paternally expressed 10)
- PLAG1 (PLAG1 zinc finger)
- PRRG4 (proline rich and Gla domain 4)
- PTGR3 (prostaglandin reductase 3)
- PTP4A1 (protein tyrosine phosphatase 4A1)
- RAB3D (RAB3D, member RAS oncogene family)
- RNF138 (ring finger protein 138)
- RUFY2 (RUN and FYVE domain containing 2)
- SH3GLB1 (SH3 domain containing GRB2 like, endophilin B1)
- SMARCA5 (SNF2 related chromatin remodeling ATPase 5)
- SMIM13 (small integral membrane protein 13)
- TMTC3 (transmembrane O-mannosyltransferase targeting cadherins 3)
- ZNF695 (zinc finger protein 695)

Weak evidence from PAR-CLIP, PMID 22012620 (7):
- CASP8 (caspase 8)
- ENPP2 (ectonucleotide pyrophosphatase/phosphodiesterase 2)
- GPATCH2L (G-patch domain containing 2 like)
- MYCN (MYCN proto-oncogene, bHLH transcription factor)
- PKP1 (plakophilin 1)
- SLC7A11 (solute carrier family 7 member 11)
- TMEM196 (transmembrane protein 196)

Weak evidence from PAR-CLIP, PMID 22291592 (1):
- CSRP1 (cysteine and glycine rich protein 1)

Weak evidence from PAR-CLIP, PMID 23446348 (8):
BMP8A CTDSPL KLHL15 LRRC55 RPL4 SLC2A12 TLE3 TRIM72

Weak evidence from PAR-CLIP, PMID 23592263 (27):
SLC33A1, HLA-A, PLXND1, REL, TBL1XR1, TOR1B, KIAA1586, MDM2, ZBTB8B, OPA3, HLA-C, TRPS1, P3H1, MORF4L2, TAF8, NASP, TMEM239, GRK2, ANKEF1, VHL, MIDEAS, CYP2C19, SLC36A1, NLRP9, DAZAP2,
BAZ2B, TMPPE

Weak evidence from PAR-CLIP, PMID 23708386 (1):
PAX5

Weak evidence from PAR-CLIP, PMID 24398324 (4):
COL23A1, MCL1, MORF4L1, UBE2Z

Weak evidence from PAR-CLIP, PMID 26701625 (17):
CD276, SLCO5A1, CDK6, TPI1, C17orf75, HDIP1, TUBB2A, ZC3H12C, TNRC18, KDM6B, HP1BP3, AP3S2, ARPIN-AP3S2, SUPT7L, PRPS1, DOT1L, NUGGC

Weak evidence from PAR-CLIP, PMID 27292025 (16):
ABCG8, B4GALT7, CAD, DYNC1LI2, EIF5A2, FKTN, IMP4, NCAPG2, NKAP, RLIM, SFXN3, SLC28A1, SURF2, TXNDC15, UGDH, VHLL
